Activation, PXR/SXR leads to Inhibition, FoxA2
Key event relationship 518, AOP-Wiki
Upstream event: Activation, PXR/SXR
Downstream event: Inhibition, FoxA2

Part of:
- NR1I2 (Pregnane X Receptor, PXR)  activation leading to hepatic steatosis (AOP 60)